Possible Homo sapiens genes, matched automatically to the figure's text: CD36, CCL2, CXCL1, CXCL16, ICAM2, IL6, FTO, PCSK9, RUNX2

Caption: Regulatory mechanisms of CD36 in calcific aortic valve disease. In VECs, CD36 regulates inflammation and lipid deposition by activating the PPARγ pathway through LDL uptake. In VICs, piRNA-AVCAPIRs inhibit the demethylase activity of FTO, thereby enhancing CD36 stability. Upregulation of CD36 increases PCSK9 protein levels, accelerating the osteogenic transition of VICs and promoting aortic valve calcification. CD36—cluster of differentiation 36; oxLDL—oxidized low-density lipoprotein; PPARγ—peroxisome proliferator-activated receptor gamma; CXCL1—C-X-C motif chemokine ligand 1; CCL2—C-C motif chemokine ligand 2; CXCL16—C-X-C motif chemokine ligand 16; IL6—interleukin 6; ICAM1—intercellular adhesion molecule 1; ICAM2—intercellular adhesion molecule 2; piRNA-AVCAPIRs—aortic valve calcification-associated PIWI-interacting RNA; FTO—fat mass and obesity-associated protein; PCSK9—proprotein convertase subtilisin/kexin type 9; Runx2—Runt-related transcription factor 2; Osterix—Sp7 transcription factor; VECs—valvular endothelial cells; VICs—valvular interstitial cells. Cross symbols denote inhibition. Red upward arrows denote increases. Created in BioRender. Song, J. (2026), https://BioRender.com/4iefo48, accessed on 16 May 2026
Paper: Cluster of Differentiation 36-Mediated Inflammation and Lipid Metabolism in Cardiovascular Diseases: From Mechanisms to Novel Therapies. Jiayin Song, et al. Antioxidants (Basel). 2026 Jun;15(6). PMC13295558, F6
Pathway figure: Regulatory mechanisms of CD36 in calcific aortic valve disease
